RHEA:60432: cannabigerolate + A = cannabichromenate + AH2

Participants:
- cannabigerolate: CHEBI:66962; formula C22H31O4, charge -1; SMILES CCCCCc1cc(O)c(C/C=C(\C)CCC=C(C)C)c(O)c1C(=O)[O-]
- A [hydrogen acceptor]: CHEBI:13193; formula R, charge 0; SMILES *
- cannabichromenate: CHEBI:167554; formula C22H29O4, charge -1; SMILES CCCCCc1cc2c(c(O)c1C(=O)[O-])C=CC(C)(CCC=C(C)C)O2
- AH2 [hydrogen donor]: CHEBI:17499; formula H2R, charge 0; SMILES [H]*[H]
Reaction SMILES (left to right): CCCCCC1=CC(O)=C(C/C=C(\C)CCC=C(C)C)C(O)=C1C(=O)[O-].*>>CCCCCC1=CC2=C(C=CC(C)(CCC=C(C)C)O2)C(O)=C1C(=O)[O-].[H]*[H]
Status: approved, chemically balanced.
Cross-references: MetaCyc RXN-7856
Comment: Published in: Morimoto S., Komatsu K., Taura F., Shoyama Y. Enzymological evidence for cannabichromenic acid biosynthesis. J. Nat. Prod. 60:854-857 (1997) DOI:10.1021/np970210y

Enzymes curated in Swiss-Prot (1 proteins, 1 organisms):
- Cannabis sativa (Hemp) (Marijuana): CBCAS, Cannabichromenic acid synthase (Q33DQ2; physiological direction left-to-right; experimental; PMID:9862135)

Literature: PMID:9862135
